Regulator: TGFB2 (transforming growth factor beta 2)
Species: Homo sapiens
Database: CollecTRI2
Regulator class: other regulator or complex
Content: signed links from curated resources and from text mining of abstracts (ExTRI2); counts in brackets are statements of an increase or a decrease

Activated targets (9):
- ARHGEF2 (Rho/Rac guanine nucleotide exchange factor 2): GOA
- ARHGEF5 (Rho guanine nucleotide exchange factor 5): GOA
- FN1 (fibronectin 1): GOA
- MMP2 (matrix metallopeptidase 2): GOA
- ROCK1 (Rho associated coiled-coil containing protein kinase 1): GOA
- SERPINE1 (serpin family E member 1): GOA
- SMAD4 (SMAD family member 4): GOA
- SNAI1 (snail family transcriptional repressor 1): GOA
- TAGLN (transgelin): GOA

Repressed targets (3):
- KRT1 (keratin 1): SIGNOR (0 up, 3 down); PMID 16258965
- NET1 (neuroepithelial cell transforming 1): GOA
- SIRT1 (sirtuin 1): GOA
